A compound

Properties:
* Formula: C10H7NO2
* Exact mass: 173.0477
* Mol weight: 173.17

Reactions:
* this compound + NADPH + Oxygen + H+ <=> 1-Nitronaphthalene-7,8-oxide + NADP+ + H2O (R07021, EC 1.14.14.1, 1.14.14.-)
* this compound + NADPH + Oxygen + H+ <=> 1-Nitronaphthalene-5,6-oxide + NADP+ + H2O (R07022, EC 1.14.14.1, 1.14.14.-)
* this compound <=> 1-Nitrosonaphthalene (R07028)

Pathways:
* Metabolism of xenobiotics by cytochrome P450 (map00980)

This compound is 1-Nitronaphthalene.
KEGG compound C14040

Cross-references:
* CAS: 86-57-7
* PubChem: 7846934
* ChEBI: 34104
* NIKKAJI: J3.536J
